Enzyme: hydrogen-sulfide S-acetyltransferase
EC 2.3.1.10
Class: Transferases > Acyltransferases > Transferring groups other than aminoacyl groups
Systematic name: acetyl-CoA:hydrogen-sulfide S-acetyltransferase
Also called: hydrogen-sulfide acetyltransferase

[Reaction]
* acetyl-CoA + hydrogen sulfide = CoA + thioacetate

[Reactions in KEGG]
* Acetyl-CoA + Hydrogen sulfide <=> CoA + Thioacetate (R01850)

[Substrates]
* acetyl-CoA; hydrogen sulfide

[Products]
* CoA; thioacetate

[History]
* EC 2.3.1.10 created 1961

[References]
* BRADY RO and STADTMAN ER. Enzymatic thioltransacetylation. J Biol Chem 211:621-9 (1954) PMID:13221570
